Candidate Homo sapiens genes, from OCR of the figure and alias matching: TLR2, TLR1, MYD88, TIRAP, IRAK4, IRAK1, IRAK2, IRF2, IRF1, STAT1, TRAF6, IRF3, IRF7, TAB2

Caption: TLR2 signaling. After ligand recognition and consequent TLR2 dimer rearrangement, the TIR domain of TIRAP binds the TIR domain of TLR2 and recruits the adaptor protein MyD88. IRAKs are then recruited and IRAK 4 phosphorylates (P) IRAK1, which then initiates auto-phosphorylation. Phosphorylated IRAK1 dissociates from the complex and activates TRAF6. Since IRAK1 is rapidly degraded, IRAK2 also activates TRAF 6 in latter responses. Ubiquitinated (U) TRAF6 triggers the activation sequence TAB2 – TAK1 – IKK complex. IκB phosphorylation and ubiquitination by the IKK complex leads to its degradation and release of NF-κB translocation to the nucleus for gene up-regulation. TAK1 also activates MKK6 for subsequent JNK and p38 activation, leading to AP-1 activation that triggers gene transcription of cytokines and accessory molecules. Internalized receptor complex triggered by a viral ligand can activate by an unknown pathway IRF7/3 to IFN-β gene up-regulation or IRF2/IRF1/STAT1 for IFN-α gene up-regulation (Underhill et al., ; Watters et al., ; Liljeroos et al., ; Barbalat et al., ; Dietrich et al., ; Dunne et al., ). MyD88, myeloid differentiation primary-response gene 88; TIRAP, TIR adaptor protein; IRAK, interleukin-1 receptor associated kinase; TRAF, TNF receptor associated factor; TAK, transforming growth factor beta-activated kinase 1; TAB, TAK1-binding protein; MKK/JNK/P38, MAP kinases, NEMO/IKKs, kinase complex; NF-κB, nuclear factor-κB; IκB, kinase complex; AP, activator protein; IRF, interferon regulatory factor, STAT, signal transducer and activator of transcription 1.
Paper: The Role of TLR2 in Infection and Immunity. Laura Oliveira-Nascimento, et al. Front Immunol. 2012;3:79. PMC3342043, F1
Pathway figure: TLR2 signaling
